Pathway: CMP-3-deoxy-D-manno-octulosonate biosynthesis
Organism: Haemophilus influenzae (strain PittGG)

Class: Nucleotide-sugar biosynthesis

Sub-pathway: CMP-3-deoxy-D-manno-octulosonate from 3-deoxy-D-manno-octulosonate and CTP
Step 1 of 1: 3-deoxy-manno-octulosonate cytidylyltransferase, gene kdsB (CGSHiGG_02800), UniProt A5UFM6, EC 2.7.7.38
  3-deoxy-alpha-D-manno-oct-2-ulosonate + CTP = CMP-3-deoxy-beta-D-manno-octulosonate + diphosphate [RHEA:23448]
  Location: Cytoplasm
  Evidence for the pathway: by sequence model
